A compound

## Properties
Formula: C14H20N2O9
Exact mass: 360.1169
Mol weight: 360.32

## Classification
Phytochemical compounds > Amino acid related compounds > Cyanogenic glucosides > Cyanogenic glucosides derived from other origin
Glycosides > O-glycosides > Cyanogenic glycosides

The compound described above: Acalyphin
KEGG compound C08324

## Cross-references
CAS: 81861-72-5
PubChem: 10522
KNApSAcK: C00001436
NIKKAJI: J2.701.387B
